Ligand: SLC-0111
Type: synthetic organic

Targets:
carbonic anhydrase 1 [CA1] (inhibitor, inhibition; pKi 5.3; human; PMID 26233435)
carbonic anhydrase 12 [CA12] (inhibitor, inhibition; pKi 8.4; human; PMID 26233435)
carbonic anhydrase 9 [CA9] (inhibitor, inhibition, selective; pKi 7.3; human; PMID 26233435)